Zanamivir
organism not stated, Comparative Toxicogenomics Database, MeSH D053243

Zanamivir affects the activity of protein:
- CAT (PMID 39988212)
